MNXR122198: RXN-8243.c

Reaction: CO2 (MNXM13) + 5-aminopentanoate (MNXM792) + H2O (WATER) = H2O2 (MNXM732620) + 6-amino-2-oxohexanoate (MNXM916)
Mass and charge balanced.
Compounds:
- CO2 (MNXM13; chebi:16526), CO2, charge 0, SMILES O=C=O
- 5-aminopentanoate (MNXM792; chebi:356010), C5H11NO2, charge 0, SMILES [NH3+]CCCCC(=O)[O-]
- H2O (WATER; mnx:WATER), H2O, charge 0, SMILES [H]O[H]
- H2O2 (MNXM732620; chebi:16240), H2O2, charge 0, SMILES [H]OO[H]
- 6-amino-2-oxohexanoate (MNXM916; chebi:58183), C6H11NO3, charge 0, SMILES [NH3+]CCCCC(=O)C(=O)[O-]

The same reaction in each source database:
- MetaCyc RXN-8243: 6-amino-2-oxohexanoate + hydrogen peroxide => 5-aminopentanoate + CO2 + H2O
- Rhea 31447: 6-amino-2-oxohexanoate + H2O2 = 5-aminopentanoate + CO2 + H2O
- ModelSEED rxn24718 (RXN-8243.c): H2O2 + 2-Oxo-6-aminocaproate = H2O + CO2 + 5-Aminopentanoate
